Organism: Xylella fastidiosa (strain 9a5c)

Sub-pathway: menaquinol from 1,4-dihydroxy-2-naphthoate
Step 2 of 2: Ubiquinone/menaquinone biosynthesis C-methyltransferase UbiE, gene ubiE (XF_1487), UniProt Q9PD92, EC 2.1.1.163, 2.1.1.201
  a 2-demethylmenaquinol + S-adenosyl-L-methionine = a menaquinol + S-adenosyl-L-homocysteine + H(+) [RHEA:42640]
  a 2-methoxy-6-(all-trans-polyprenyl)benzene-1,4-diol + S-adenosyl-L-methionine = a 5-methoxy-2-methyl-3-(all-trans-polyprenyl)benzene-1,4-diol + S-adenosyl-L-homocysteine + H(+) [RHEA:28286]
  Evidence for the pathway: by sequence model

Pathway: menaquinone biosynthesis (quinol/quinone metabolism) in Xylella fastidiosa (strain 9a5c).
